Relations of Homo sapiens FBXO32 in Comparative Toxicogenomics Database, through Pathway Commons
This database curates links between chemicals and genes. Its gene-to-gene pairs are inferred by rule, often only because both genes are linked to the same chemical, so the cited papers may not show a direct effect.

FBXO32 has its expression controlled by BMP4 [PMID 34480604]; EGF [PMID 24758408, 34480604]; FGF1 [PMID 34480604]; FGF2 [PMID 34480604]; FGF9 [PMID 34480604]; HGF [PMID 34480604]; INHBA [PMID 34480604]; NR3C2 [PMID 23275455]; PIK3CA [PMID 20453058]; PKM [PMID 22146233]; TP73; WNT3A [PMID 34480604].
FBXO32 is affected by 17beta-estradiol [PMID 16474171, 23275455, 24758408, 31614463]; 2,3,7,8-tetrachlorodibenzodioxine [PMID 18495758, 19933214, 20106945, 30096437, 33387578, 34747641]; 8-Br-cAMP [PMID 23275455]; Arsenic [PMID 18414638, 25304211, 32525701]; Arsenic Trioxide [PMID 24356939]; CGP 52608 [PMID 28238834]; CHIR 99021 [PMID 34480604]; Dasatinib [PMID 20579391]; Delta(9)-tetrahydrocannabinol [PMID 26504004]; L-ascorbic acid [PMID 34480604]; L-ascorbic acid 2-phosphate [PMID 34480604]; Lactic Acid [PMID 30851411]; Licochalcone B [PMID 33647349]; Resveratrol [PMID 22146233, 23419489, 25888808]; XAV939 [PMID 34480604]; Zinc deficiency [PMID 18593933]; aflatoxin B1 [PMID 22100608, 27153756]; amiodarone [PMID 19774075]; aristolochic acid A [PMID 33212167]; arotinoid acid [PMID 34480604]; avobenzone [PMID 31016361]; benzo[a]pyrene [PMID 20106945, 22228805, 27901495]; bis(2-chloroethyl) sulfide [PMID 25102026]; bisphenol A [PMID 16474171, 25047013, 26063408, 29275510, 31601247]; calcitriol [PMID 16002434].
FBXO32 is affected by cannabidiol [PMID 26504004]; copper(II) sulfate [PMID 19549813]; cortisol [PMID 34480604]; cyclosporin A [PMID 25562108, 27989131]; diazinon [PMID 22964155]; dioxygen [PMID 23624791, 26516004]; disodium selenite [PMID 18175754, 24383545]; doxorubicin [PMID 18346979, 25529476, 25896364, 29803840]; fulvestrant [PMID 31601247]; genistein [PMID 16474171]; hexachlorocyclohexane [PMID 24356939]; methylmercury chloride [PMID 28001369]; nickel atom [PMID 24768652]; nickel dichloride [PMID 21455298, 24612858]; nickel sulfate [PMID 22714537]; ochratoxin A [PMID 24356939]; perfluorohexanesulfonic acid [PMID 25812627]; perfluorononanoic acid [PMID 25812627]; perfluorooctane-1-sulfonic acid [PMID 25812627]; perfluorooctanoic acid [PMID 25812627]; phenethyl isothiocyanate [PMID 26678675]; phenobarbital [PMID 19159669]; polychlorobiphenyl [PMID 16474171]; potassium chromate [PMID 22714537]; progesterone [PMID 23275455].
FBXO32 is affected by sirolimus [PMID 21245298, 24356939, 25307878]; sodium arsenite [PMID 22714537, 23876855, 29361514, 34032870]; sulforaphane [PMID 31838189]; sunitinib [PMID 31445075, 31533062]; temozolomide [PMID 31758290]; tetrachloro-1,4-benzoquinone [PMID 24214992]; thapsigargin [PMID 22378314]; tunicamycin [PMID 22378314]; urethane [PMID 28818685]; valproic acid [PMID 28001369].
FBXO32 is in a complex with RORA.